Pathway figure: Mucins: the Old, the New and the Promising Factors in Hepatobiliary Carcinogenesis
Paper: Mucins: the Old, the New and the Promising Factors in Hepatobiliary Carcinogenesis. Aldona Kasprzak, et al. Int J Mol Sci. 2019 Mar;20(6):1288. PMC6471604, F1
Text mining of the figure suggests these Homo sapiens genes: MUC13, MUC15, MB, CTNNB1, STAT3, JAK2, HGF, EGFR, MEI1, BAX, TIMP2, AXIN2, CCND1, MUC1

Caption: Proposed model of two trans-membrane mucins (MUC1, MUC13) action in promoting hepatocellular carcinoma (HCC) growth, tumour progression and metastasis, as well as the role of MUC15 in inhibition of tumour growth and metastases (with own modifications) [,,,,,,]. The signalling pathways downstream of the activated Wnt/β-catenin, MAPK with JNK/AP-1, TGF-β with JNK/pSmad3L/c-Myc and JAK2/STAT3 are known to stimulate cancer cell proliferation, survival, migration, invasion and inhibit cell apoptosis; whereas TβRI/pSmad3C/p21WAF1 is tumour suppressive signalling. The inhibitory effect of MUC15 on PI3K/AKT signalling pathway is linked to negative regulation of metastasis and local growth of HCC cells. Legend: ⇓—regulation; ⇣—direct binding; ↑/↓—increase/decrease; Ʇ—inhibition.
